MMADHC (HGNC:25221)
GO-CAM causal activity model. Organism: Homo sapiens.

Activities:
1. activity of MMADHC [direct assay: PMID 22156578]
   is causally upstream of or within cobalamin metabolic process [direct assay: PMID 22156578]
2. molecular carrier activity, enabled by MMADHC [direct assay: PMID 32871076]
Other statements:
- MMADHC
- MMADHC (located in cytosol) [direct assay: PMID 23270877]
- molecular carrier activity

Gene products: MMADHC